SynGO synapse annotation of Dlgap3
GO-CAM causal activity model. Organism: Mus musculus.
Rationale: Fig. 5 SAPAP3 is enriched in PSD fractions Literal: "We found that SAPAP1, -3, and -4 were all highly enriched in PSD fractions." Fig. 8 SAPAP3 is expressed at neuronal cholinergic synapses Literal "SAPAP 3 is highly enriched at synapses in the submandibular ganglion, as demonstrated by simultaneously staining the sections for the presynaptic marker protein synaptophysin (Fig. 8B,D,F). Fig 11 SAPAP3 proteins colocalize with PSD-95. Literal "SAPAP1, -3, and -4 all showed extensive colocalization with PSD-95 (Fig. 11), implying, as expected, that SAPAP1, -3, and -4 were located at glutamatergic synapses in the spinal cord.. Experimental description: PSD preparation Literal "The PSD fraction of whole mouse brain was prepared as described Fluorescent immunohistochemistry Literal "P21-P28 mice were deeply anesthetized with halothane and perfused transcardially with lactated Ringer's solution.
Gene products: Dlgap3

Annotated activities:
1. activity of Dlgap3 [cell fractionation, confocal microscopy, immunodetection assay, qualitative western immunoblotting: PMID 15024750]
   occurs in: postsynaptic specialization (part of glutamatergic synapse (part of brain)) [PMID 15024750]
2. activity of Dlgap3 [cell fractionation, confocal microscopy, immunodetection assay, qualitative western immunoblotting: PMID 15024750]
   occurs in: postsynaptic specialization (part of neuromuscular junction) [PMID 15024750]
3. activity of Dlgap3 [cell fractionation, confocal microscopy, immunodetection assay, qualitative western immunoblotting: PMID 15024750]
   occurs in: postsynaptic specialization (part of glutamatergic synapse (part of spinal cord)) [PMID 15024750]
4. activity of Dlgap3 [cell fractionation, confocal microscopy, immunodetection assay, qualitative western immunoblotting: PMID 15024750]
   occurs in: postsynaptic specialization (part of cholinergic synapse (part of peripheral nervous system)) [PMID 15024750]